Signed pathway graph from Reactome. Organism: Homo sapiens.

- TPNH activates or gives rise to (+) DOC; 18-Hydroxycorticosterone; Corticosterone; H2O; Aldosterone; TPN
- O2 activates or gives rise to (+) DOC; 18-Hydroxycorticosterone; Corticosterone; TPN; H2O
- Progesterone activates or gives rise to (+) H2O; DOC; TPN
- CYP11B2 activates or gives rise to (+) H2O; TPN
- DPN activates or gives rise to (+) NADH; H+
- Pregnenolone activates or gives rise to (+) NADH; H+
- H+ activates or gives rise to (+) DOC; 18-Hydroxycorticosterone; Corticosterone; H2O; Aldosterone; TPN
- DOC activates or gives rise to (+) DOC; Corticosterone; TPN; H2O
- Corticosterone activates or gives rise to (+) 18-Hydroxycorticosterone; TPN; H2O
- 18-Hydroxycorticosterone activates or gives rise to (+) H2O; Aldosterone; TPN
- UniProt:P08686 CYP21A2 activates or gives rise to (+) TPN
- UniProt:P15538 CYP11B1 subunit 25 503 25-503 activates or gives rise to (+) H2O

Genes (3): CYP11B1, CYP11B2, CYP21A2

Pathway: Mineralocorticoid biosynthesis